EC 3.4.23.46: memapsin 2 (BRENDA) (part 8 of 10)
Reaction: broad endopeptidase specificity. Cleaves Glu-Val-Asn-Leu-/-Asp-Ala-Glu-Phe in the Swedish variant of Alzheimer's amyloid precursor protein

Hemming, M.L.; Elias, J.E.; Gygi, S.P.; Selkoe, D.J. Identification of beta-secretase (BACE1) substrates using quantitative proteomics (2009), PLoS ONE, 4, e8477.
Organisms: Homo sapiens
Natural substrates and products: amyloid -like PROTEIN 2 + H2O -> ?; amyloid pbeta A4 protein + H2O -> ?; amyloid-like protein 1 + H2O -> ?; basigin + H2O -> ?; beta-secretase 1 + H2O -> ?; BMP and activin membrane-bound inhibitor homolog + H2O -> ?; cache domain containing 1 + H2O -> ?; carboxypeptidase D + H2O -> ?; cation-independent mannose-6-phosphate receptor + H2O -> ?; CD166 antigen + H2O -> ?; CD276 antigen + H2O -> ?; chondroitin sulfate proteoglycan 4 + H2O -> ?; contactin-1 + H2O -> ?; cysteine-rich motor neuron 1 protein + H2O -> ?; desmoglein 2 + H2O -> ?; disintegrin and metalloproteinase domain-containing protein 10 + H2O -> ?; ephrin type-A receptor 2 + H2O -> ?; ephrin type-A receptor 4 + H2O -> ?; ephrin type-A receptor 7 + H2O -> ?; ephrin-A5 + H2O -> ?; glypican-3 + H2O -> ?; Golgi apparatus protein 1 + H2O -> ?; Golgi phosphoprotein 4 + H2O -> ?; hepatocyte growth factor receptor + H2O -> ?; HLA class I histocompatibility antigen (combined) + H2O -> ?; interleukin-6 receptor beta chain + H2O -> ?; Jagged-1 + H2O -> ?; Kunitz-type protease inhibitor 2 + H2O -> ?; leucin-rich repeats and immunoglobulin-like domains protein 1 + H2O -> ?; leucin-rich repeats and immunoglobulin-like domains protein 2 + H2O -> ?; leucin-rich repeats and immunoglobulin-like domains protein 3 + H2O -> ?; leucine-rich repeat-containing protein 33 + H2O -> ?; low-density lipoprotein receptor-related protein 11 + H2O -> ?; low-density lipoprotein receptor-related protein 4 + H2O -> ?; neogenin + H2O -> ?; netrin receptor UNC5C + H2O -> ?; neuronal cell adhesion molecule 1 + H2O -> ?; neuronal cell adhesion molecule L1 + H2O -> ?; peptidyl-glycine alpha-amidating monooxygenase + H2O -> ?; plexin domain-containing protein 2 + H2O -> ?; podocalyxin-like protein 1 + H2O -> ?; poliovirus receptor type I + H2O -> ?; protocadherin 21 + H2O -> ?; protocadherin 7 + H2O -> ?; protocadherin gamma A11 + H2O -> ?; protocadherin gamma A5 + H2O -> ?; protocadherin gamma A8 + H2O -> ?; protocadherin gamma C3 + H2O -> ?; protogenin + H2O -> ?; receptor protein tyrosine kinase variant EPHB4V1 + H2O -> ?; receptor-type tyrosin-protein phosphatase S + H2O -> ?; roundabout homolog 1 + H2O -> ?; roundabout homolog 2 + H2O -> ?; seizure 6-like protein 2 + H2O -> ?; semaphorin-4B + H2O -> ?; semaphorin-4C + H2O -> ?; semaphorin-6A + H2O -> ?; semaphorin-6D + H2O -> ?; sidekick-1 + H2O -> ?; sidekick-2 + H2O -> ?; sortilin type I + H2O -> ?; sortilin-related receptor type I + H2O -> ?; syndecan-4 + H2O -> ?; T-cell immunomodulatory protein + H2O -> ?; toll-like receptor 9 + H2O -> ?; trans-Golgi network integral membrane protein 2 + H2O -> ?; transmembrane protein 132A + H2O -> ?; tumor necrosis factor receptor superfamily member 21 + H2O -> ?; vesicular integral-membrane protein VIP36 + H2O -> ?
Inhibitors (-): N-((1S,2R)-1-benzyl-3-cyclopropylamino-2-hydroxy-propyl)-5-(methanesulfonyl-methyl-amino)-N'-((R)-1-phenyl-ethyl)-isophthalamide (beta-secretase inhibitor IV)
Localisation: membrane (BACE1 is a transmembrane aspartyl protease with a lumenal active site)
Source tissue: HEK-293FT cell; HeLa cell
Post-translational modification: glycoprotein
Names used: BACE1; beta-secretase

Chen, T.J.; Hung, H.S.; Wang, D.C.; Chen, S.S. The protective effect of ROCK inhibitor on aluminum-induced neurotoxicity in rat cortical neurons (2010), Toxicol. Sci., 116, 264-272.
Organisms: Rattus norvegicus
Natural substrates and products: amyloid-beta precursor protein + H2O -> fragments of amyloid-beta precursor protein (beta-secretase first cleaves the ectodomain of amyloid-beta precursor protein to generate a membrane-bound fragment)
Source tissue: cerebral cortical neuron
Names used: BACE1; beta-secretase; beta-site amyloid precursor protein cleaving enzyme

Zhou, P.; Li, Y.; Fan, Y.; Wang, Z.; Chopra, R.; Olland, A.; Hu, Y.; Magolda, R.L.; Pangalos, M.; Reinhart, P.H.; Turner, M.J.; Bard, J.; Malamas, M.S.; Robichaud, A.J. Pyridinyl aminohydantoins as small molecule BACE1 inhibitors (2010), Bioorg. Med. Chem. Lett., 20, 2326-2329.
Organisms: Homo sapiens
Inhibitors (-): (5S)-2-amino-5-(2',4'-difluorobiphenyl-3-yl)-3-methyl-5-(pyridin-4-yl)-3,5-dihydro-4H-imidazol-4-one (5fold selectivity for BACE2 over BACE1, 27fold selectivity for BACE2 over cathepsin D)
IC50: 0.00002 mM for (5S)-2-amino-5-(2',4'-difluorobiphenyl-3-yl)-3-methyl-5-(pyridin-4-yl)-3,5-dihydro-4H-imidazol-4-one (pH not specified in the publication, temperature not specified in the publication)

Sasaki, H.; Miki, K.; Kinoshita, K.; Koyama, K.; Juliawaty, L.D.; Achmad, S.A.; Hakim, E.H.; Kaneda, M.; Takahashi, K. beta-Secretase (BACE-1) inhibitory effect of biflavonoids (2010), Bioorg. Med. Chem. Lett., 20, 4558-4560.
Organisms: Homo sapiens
Protein: BACE1 (P56817)
Inhibitors (-): 2,3-dihydro-6-methylginkgetin (isolated from from Cephalotaxus harringtonia var. fastigiata); 2,3-dihydroamentoflavone (a 2,3-dihydroamentoflavone from Cycas revoluta); presence of a flavanone moiety in the amentoflavone biflavonoid is advantageous for inhibitory activity
IC50: 0.00035 mM for 2,3-dihydro-6-methylginkgetin (pH not specified in the publication, temperature not specified in the publication); 0.00075 mM for 2,3-dihydroamentoflavone (pH not specified in the publication, temperature not specified in the publication)

Xu, W.; Chen, G.; Zhu, W.; Zuo, Z. Molecular docking and structure-activity relationship studies on benzothiazole based non-peptidic BACE-1 inhibitors (2010), Bioorg. Med. Chem. Lett., 20, 6203-6207.
Organisms: Homo sapiens
Protein: BACE1 (P56817)
Inhibitors (-): a pyrrolidinyl side group at the P3' and P4' positions of the inhibitors are favored for strong inhibition and a small aromatic group at the P4 position is also essential to the potency; N-[2-(3,4-dimethoxyphenyl)ethyl]-2-[(6-[[4,6-di(piperidin-1-yl)-1,3,5-triazin-2-yl]amino]-1,3-benzothiazol-2-yl)sulfanyl]acetamide
IC50: 0.00012 mM for N-[2-(3,4-dimethoxyphenyl)ethyl]-2-[(6-[[4,6-di(piperidin-1-yl)-1,3,5-triazin-2-yl]amino]-1,3-benzothiazol-2-yl)sulfanyl]acetamide (pH not specified in the publication, temperature not specified in the publication)
Crystal structure: molecular docking and structure-activity relationship studies. A pyrrolidinyl side group at the P3' and P4' positions of the inhibitors are favored for strong inhibition and a small aromatic group at the P4 position is also essential to the potency

Cho, J.K.; Ryu, Y.B.; Curtis-Long, M.J.; Kim, J.Y.; Kim, D.; Lee, S.; Lee, W.S.; Park, K.H. Inhibition and structural reliability of prenylated flavones from the stem bark of Morus lhou on beta-secretase (BACE-1) (2011), Bioorg. Med. Chem. Lett., 21, 2945-2948.
Organisms: Homo sapiens
Substrates and products: rhodamine-EVNLDAEFK-Quencher -> ? (FRET oligopeptide substrate)
Inhibitors (-): 2-(2,4-dihydroxyphenyl)-5,7-dihydroxy-4H-chromen-4-one (i.e. norartocarpetin, prenylated flavone from the stem bark of Morus lhou, noncompetitive); kuwanon (prenylated flavone from the stem bark of Morus lhou, noncompetitive); kuwanon A (prenylated flavone from the stem bark of Morus lhou, noncompetitive); morusin (prenylated flavone from the stem bark of Morus lhou, noncompetitive)
IC50: 0.0034 mM for kuwanon (prenylated flavone from the stem bark of Morus lhou, pH not specified in the publication, temperature not specified in the publication); 0.0053 mM for kuwanon A (pH not specified in the publication, temperature not specified in the publication); 0.0594 mM for morusin (prenylated flavone from the stem bark of Morus lhou, pH not specified in the publication, temperature not specified in the publication); 0.0606 mM for 2-(2,4-dihydroxyphenyl)-5,7-dihydroxy-4H-chromen-4-one (prenylated flavone from the stem bark of Morus lhou, pH not specified in the publication, temperature not specified in the publication)

Bertini, S.; Asso, V.; Ghilardi, E.; Granchi, C.; Manera, C.; Minutolo, F.; Saccomanni, G.; Bortolato, A.; Mason, J.; Moro, S.; MacChia, M. Carbazole-containing arylcarboxamides as BACE1 inhibitors (2011), Bioorg. Med. Chem. Lett., 21, 6657-6661.
Organisms: Homo sapiens
Protein: BACE1 (P56817)
Inhibitors (-): N-[3-(9H-carbazol-9-yl)-2-hydroxypropyl]-3,4-dichloro-N-phenylbenzamide; N-[3-(9H-carbazol-9-yl)-2-hydroxypropyl]-4-methoxy-N-phenylbenzamide; N-[3-(9H-carbazol-9-yl)-2-hydroxypropyl]-N-(2-phenylethyl)benzamide
IC50: 0.0000025 mM for N-[3-(9H-carbazol-9-yl)-2-hydroxypropyl]-3,4-dichloro-N-phenylbenzamide (pH not specified in the publication, temperature not specified in the publication); 0.0000038 mM for N-[3-(9H-carbazol-9-yl)-2-hydroxypropyl]-4-methoxy-N-phenylbenzamide (pH not specified in the publication, temperature not specified in the publication); 0.0000048 mM for N-[3-(9H-carbazol-9-yl)-2-hydroxypropyl]-N-(2-phenylethyl)benzamide (pH not specified in the publication, temperature not specified in the publication)
Source tissue: commercial preparation
Crystal structure: molecular docking studies of inhibitors. In the predicted binding orientation, the carbazole moiety of molecule N-[3-(9H-carbazol-9-yl)-2-hydroxypropyl]-3,4-dichloro-N-phenylbenzamide creates hydrophobic interactions with Tyr198, Ile226, Thr329 and Val332. The compound is anchored to the opposite side of the active pocket through additional apolar interactions between its N-phenylbenzamide region and Phe108, Ile118, Trp115, Tyr72, Gly11 and Thr232. The ligand creates two hydrogen bonds, one between its hydroxyl group and one of the two catalytic aspartic residues of BACE1, Asp228, and the other between the carbonyl moiety and Thr71 of the flap loop

Thompson, L.A.; Shi, J.; Decicco, C.P.; Tebben, A.J.; Olson, R.E.; Boy, K.M.; Guernon, J.M.; Good, A.C.; Liauw, A.; Zheng, C.; Copeland, R.A.; Combs, A.P.; Trainor, G.L.; Camac, D.M.; Muckelbauer, J.K.; Lentz, K.A.; Grace, J.E.; Burton, C.R.; Toyn, J.H.; Barten, D.M.; Marcinkeviciene, J.; Meredith, J.E.; Albright, C.F. Synthesis and in vivo evaluation of cyclic diaminopropane BACE-1 inhibitors (2011), Bioorg. Med. Chem. Lett., 21, 6909-6915.
Organisms: Homo sapiens, Mus musculus
Protein: BACE1 (P56817) [Homo sapiens]
Inhibitors (-): (2S)-2-((3R)-3-acetamido-3-isobutyl-2-oxo-1-pyrrolidinyl)-N-((1S,2R)-1-(3,5-difluorobenzyl)-2-hydroxy-2-(1,2,3,4-tetrahydro-3-isoquinolinyl)ethyl)-4-phenylbutanamide (crystallization data, EC50 value for HEK293 cells 10 nM) [Homo sapiens]; (2S)-2-((S)-3-acetamido-3-((R)-sec-butyl)-2-oxopyrrolidin-1-yl)-N-((1S,2S)-3-(3,5-difluorophenyl)-1-hydroxy-1-((2R)-5-(propylsulfonyl)pyrrolidin-2-yl)propan-2-yl)-4-phenylbutanamide (EC50 value for HEK293 cells 5 nM, shows apical to basolateral permeability of <15 nm/s in the bi-directional Caco-2 model) [Homo sapiens]; (2S)-2-((S)-3-acetamido-3-((R)-sec-butyl)-2-oxopyrrolidin-1-yl)-N-((1S,2S)-3-(3,5-difluorophenyl)-1-hydroxy-1-((2R)-5-(propylsulfonyl)pyrrolidin-2-yl)propan-2-yl)-4-phenylbutanamide (decreases amyloid beta1-40 in wild-type mice and has excellent blood/brain barrier penetration in the absence of P-glycoprotein, P-glycoprotein is the main factor limiting efficacy of this compound) [Mus musculus]
IC50: 0.000008 mM for (2S)-2-((3R)-3-acetamido-3-isobutyl-2-oxo-1-pyrrolidinyl)-N-((1S,2R)-1-(3,5-difluorobenzyl)-2-hydroxy-2-(1,2,3,4-tetrahydro-3-isoquinolinyl)ethyl)-4-phenylbutanamide (pH not specified in the publication, temperature not specified in the publication) [Homo sapiens]
Crystal structure: in complex with inhibitor (2S)-2-((3R)-3-acetamido-3-isobutyl-2-oxo-1-pyrrolidinyl)-N-((1S,2R)-1-(3,5-difluorobenzyl)-2-hydroxy-2-(1,2,3,4-tetrahydro-3-isoquinolinyl)ethyl)-4-phenylbutanamide [Mus musculus, Homo sapiens]

Chiriano, G.; De Simone, A.; Mancini, F.; Perez, D.I.; Cavalli, A.; Bolognesi, M.L.; Legname, G.; Martinez, A.; Andrisano, V.; Carloni, P.; Roberti, M. A small chemical library of 2-aminoimidazole derivatives as BACE-1 inhibitors: Structure-based design, synthesis, and biological evaluation (2012), Eur. J. Med. Chem., 48, 206-213.
Organisms: Homo sapiens
Substrates and products: (7-methoxycoumarin-4-yl)acetyl-L-Ser-L-Glu-L-Val-L-Asn-L-Leu-L-Asp-L-Ala-L-Glu-L-Phe-L-Lys-dinitrophenyl + H2O -> ?
Inhibitors (-): 1-(2-chlorobenzyl)-4-(4-(dibenzo[b,d]furan-1-yl)benzyl)-1H-imidazol-2-amine (0.005 mM, 37.8% inhibition. Inhibitor is predicted to be able to cross the blood-brain barrier); 1-(4-fluorobenzyl)-4-((30,50-dimethoxybiphenyl-4-yl)methyl)-1H-imidazol-2-amine (0.005 mM, 40% inhibition. Inhibitor is predicted to be able to cross the blood-brain barrier)
IC50: 0.0056 mM for 1-(4-fluorobenzyl)-4-((30,50-dimethoxybiphenyl-4-yl)methyl)-1H-imidazol-2-amine (pH not specified in the publication, temperature not specified in the publication); 0.0059 mM for 1-(2-chlorobenzyl)-4-(4-(dibenzo[b,d]furan-1-yl)benzyl)-1H-imidazol-2-amine (pH not specified in the publication, temperature not specified in the publication)

Andreoli, F.; Doukara, A.L.; Mehdid, M.A.; Vanthuyne, N.; Roussel, C.; Dessolin, J.; Kraus, J.L. Novel phenyl(thio)ureas bearing (thio)oxothiazoline group as potential BACE-1 inhibitors: synthesis and biological evaluation (2013), J. Enzyme Inhib. Med. Chem., 28, 153-162.
Organisms: Homo sapiens
Protein: BACE1 (P56817)
Inhibitors (-): 1,3-bis(3,5-bis(trifluoromethyl)phenyl)urea (100% inhibition at 100 nM, 15% inhibition at 10 nM); 1-(3,5-bis(trifluoromethyl)-phenyl)-3-(3,5-dimethylphenyl)urea (80% inhibition at 100 nM)

Cheng, Y.; Judd, T.C.; Bartberger, M.D.; Brown, J.; Chen, K.; Fremeau, R.T.; Hickman, D.; Hitchcock, S.A.; Jordan, B.; Li, V.; Lopez, P.; Louie, S.W.; Luo, Y.; Michelsen, K.; Nixey, T.; Powers, T.S.; Rattan, C.; Sickmier, E.A.; St Jean, D.J.; Wahl, R.C.; Wen, P.H.; Wood, S. From fragment screening to in vivo efficacy: optimization of a series of 2-aminoquinolines as potent inhibitors of beta-site amyloid precursor protein cleaving enzyme 1 (BACE1) (2011), J. Med. Chem., 54, 5836-5857.
Organisms: Homo sapiens, Rattus norvegicus
Inhibitors (-): (R)-3-(2-amino-6-(3-chloropyridin-2-yl)quinolin-3-yl)-N-(3,3-dimethylbutyl)-2-methylpropanamide (EC50 value for cell assay 80 nM) [Homo sapiens]; (R)-3-(2-amino-6-(3-methylpyridin-2-yl)quinolin-3-yl)-N-(3,3-dimethylbutyl)-2-methylpropanamide (EC50 value for cell assay 35 nM) [Homo sapiens]; 3-(6-(2-acetylphenyl)-2-aminoquinolin-3-yl)-N-(3,3-dimethylbutyl)-2-methylpropanamide (EC50 value for cell assay 11 nM) [Homo sapiens]
IC50: 0.000011 mM for (R)-3-(2-amino-6-(3-chloropyridin-2-yl)quinolin-3-yl)-N-(3,3-dimethylbutyl)-2-methylpropanamide (pH not specified in the publication, temperature not specified in the publication) [Homo sapiens]; 0.000016 mM for (R)-3-(2-amino-6-(3-methylpyridin-2-yl)quinolin-3-yl)-N-(3,3-dimethylbutyl)-2-methylpropanamide (pH not specified in the publication, temperature not specified in the publication) [Homo sapiens]; 0.00005 mM for 3-(6-(2-acetylphenyl)-2-aminoquinolin-3-yl)-N-(3,3-dimethylbutyl)-2-methylpropanamide (pH not specified in the publication, temperature not specified in the publication) [Homo sapiens]

Al-Tel, T.; Semreen, M.; Al-Qawasmeh, R.; Schmidt, M.; El-Awadi, R.; Ardah, M.; Zaarour, R.; Rao, S.; El-Agnaf, O. Design, synthesis, and qualitative structure-activity evaluations of novel beta-secretase inhibitors as potential Alzheimers drug leads (2011), J. Med. Chem., 54, 8373-8385.
Organisms: Homo sapiens
Protein: BACE1 (P56817)
Substrates and products: rhodamine-EVNLDAEFK-quencher + H2O -> ? (FRET-substrate)
Inhibitors (-): 2-(3-(imidazo[1,2-a]pyridin-2-yl)phenyl)-6-methoxy-1Hbenzo[d]imidazole (inhibitor of BACE1, EC 3.4.23.46. 150fold more effective on BACE1 than BACE2); 6-fluoro-2-(3-(7-fluoroimidazo[1,2-a]pyridin-2-yl)phenyl)-1H-benzo[d]imidazole (inhibitor of BACE1, EC 3.4.23.46. 200fold more effective on BACE1 than BACE2); 6-fluoro-2-(3-(imidazo[1,2-a]pyridin-2-yl)phenyl)-1H-benzo-[d]imidazole (inhibitor of BACE1, EC 3.4.23.46. 100fold more effective on BACE1 than BACE2)
Ki: 0.000017 mM for 6-fluoro-2-(3-(7-fluoroimidazo[1,2-a]pyridin-2-yl)phenyl)-1H-benzo[d]imidazole (pH 4.5, 25°C); 0.000025 mM for 2-(3-(imidazo[1,2-a]pyridin-2-yl)phenyl)-6-methoxy-1Hbenzo[d]imidazole (pH 4.5, 25°C); 0.000034 mM for 6-fluoro-2-(3-(imidazo[1,2-a]pyridin-2-yl)phenyl)-1H-benzo-[d]imidazole (pH 4.5, 25°C)
IC50: 0.000026 mM for 2-(3-(imidazo[1,2-a]pyridin-2-yl)phenyl)-6-methoxy-1Hbenzo[d]imidazole (pH 4.5, 25°C); 0.000035 mM for 6-fluoro-2-(3-(imidazo[1,2-a]pyridin-2-yl)phenyl)-1H-benzo-[d]imidazole (pH 4.5, 25°C); 0.0018 mM for 6-fluoro-2-(3-(7-fluoroimidazo[1,2-a]pyridin-2-yl)phenyl)-1H-benzo[d]imidazole (pH 4.5, 25°C)
Organic solvents: dimethyl sulfoxide (assay in 3.3% final concentration)
Crystal structure: molecular modeling using PDB-structures 2B8L and 3FKT, with inhibitor 6-fluoro-2-(3-(7-fluoroimidazo[1,2-a]pyridin-2-yl)phenyl)-1H-benzo[d]imidazole

Farah, M.H.; Pan, B.H.; Hoffman, P.N.; Ferraris, D.; Tsukamoto, T.; Nguyen, T.; Wong, P.C.; Price, D.L.; Slusher, B.S.; Griffin, J.W. Reduced BACE1 activity enhances clearance of myelin debris and regeneration of axons in the injured peripheral nervous system (2011), J. Neurosci., 31, 5744-5754.
Organisms: Mus musculus
Function: physiological function (BACE1 knock-out and wild-type nerves degenerate at a similar rate after axotomy and to a similar extent in the experimental neuropathies produced by administration of paclitaxel and acrylamide. BACE1 knock-out mice have markedly enhanced clearance of axonal and myelin debris from degenerated fibers, accelerated axonal regeneration, and earlier reinnervation of neuromuscular junctions, compared with littermate controls)
Application: medicine (BACE1 knock-out mice have markedly enhanced clearance of axonal and myelin debris from degenerated fibers, accelerated axonal regeneration, and earlier reinnervation of neuromuscular junctions, compared with littermate controls. data suggest BACE1 inhibition as a therapeutic approach to accelerate regeneration and recovery after peripheral nerve damage)

Takasugi, N.; Sasaki, T.; Suzuki, K.; Osawa, S.; Isshiki, H.; Hori, Y.; Shimada, N.; Higo, T.; Yokoshima, S.; Fukuyama, T.; Lee, V.M.; Trojanowski, J.Q.; Tomita, T.; Iwatsubo, T. BACE1 activity is modulated by cell-associated sphingosine-1-phosphate (2011), J. Neurosci., 31, 6850-6857.
Organisms: Homo sapiens, Mus musculus
Activators (+): sphingoisine-1-phosphate (treatment by sphingosine kinase inhibitor, RNA interference knockdown of sphingosine kinase, or overexpression of sphingosine 1-phosphate degrading enzymes decrease BACE1 activity, which reduces amyloid beta production. Sphingosine-1-phosphate specifically binds to full-length BACE1 and increases its proteolytic activity, suggesting that cellular sphingosine 1-phosphate directly modulates BACE1 activity) [Homo sapiens]; sphingosine 1-phosphate (treatment by sphingosine kinase inhibitor, RNA interference knockdown of sphingosine kinase, or overexpression of sphingosine 1-phosphate degrading enzymes decrease BACE1 activity, which reduces amyloid beta production. Sphingosine-1-phosphate specifically binds to full-length BACE1 and increases its proteolytic activity, suggesting that cellular sphingosine 1-phosphate directly modulates BACE1 activity) [Mus musculus]
Source tissue: commercial preparation [Homo sapiens]

Mouton-Liger, F.; Paquet, C.; Dumurgier, J.; Bouras, C.; Pradier, L.; Gray, F.; Hugon, J. Oxidative stress increases BACE1 protein levels through activation of the PKR-eIF2? pathway (2012), Biochim. Biophys. Acta, 1822, 885-896.
Organisms: Homo sapiens
Source tissue: brain; SH-SY5Y cell
Application: medicine (activated double-stranded RNA dependant protein kinase PKR and activated eukaryotic translation initiation factor eIF2alpha and BACE1 levels are increased in Alzheimer's disease cortices and BACE1 correlates with phosphorylated eIF2alpha levels. BACE1 protein levels are increased in response to oxidative stress in SH-SY5Y cells and specific inhibitions of PKR-eIF2alpha attenuate BACE1 protein levels in this model)

Hamada, Y.; Suzuki, K.; Nakanishi, T.; Sarma, D.; Ohta, H.; Yamaguchi, R.; Yamasaki, M.; Hidaka, K.; Ishiura, S.; Kiso, Y. Structure-activity relationship study of BACE1 inhibitors possessing a chelidonic or 2,6-pyridinedicarboxylic scaffold at the P(2) position (2014), Bioorg. Med. Chem. Lett., 24, 618-623.
Organisms: Homo sapiens
Protein: BACE1 (P56817)
Inhibitors (-): 6-[(3R,4S)-3-benzyl-4-hydroxy-5-oxo-5-[[3-(2H-tetrazol-5-yl)phenyl]amino]pentanoyl]-N-[(1R)-1-(4-fluorophenyl)ethyl]-4-oxo-4H-pyran-2-carboxamide (76% inhibition at 2 microM); BACE1 inhibitors possessing a chelidonic or 2,6-pyridinedicarboxylic scaffold at the P2 position. Small-sized and hydrophobic residues at the P2 and P3 positions are preferable for BACE1 inhibition. The membrane permeability of these non-peptidic BACE1 inhibitors is similar to that of peptidic compounds
Crystal structure: in complex with inhibitor 6-[(3R,4S)-3-benzyl-4-hydroxy-5-oxo-5-[[3-(2H-tetrazol-5-yl)phenyl]amino]pentanoyl]-N-[(1R)-1-(4-fluorophenyl)ethyl]-4-oxo-4H-pyran-2-carboxamide. The P3 benzene ring tightly occupies the S3 sub-pocket of BACE1. Particularly, the fluorine atom of the compound seems to interact with the side chains of the hydrophobic amino acids Ala335 and Tyr14

Rueeger, H.; Lueoend, R.; Rogel, O.; Rondeau, J.M.; Moebitz, H.; Machauer, R.; Jacobson, L.; Staufenbiel, M.; Desrayaud, S.; Neumann, U. Discovery of cyclic sulfone hydroxyethylamines as potent and selective beta-site APP-cleaving enzyme 1 (BACE1) inhibitors: structure-based design and in vivo reduction of amyloid beta-peptides (2013), Bioorg. Med. Chem., 23, 5300-5306.
Organisms: Homo sapiens
Protein: BACE1 (P56817)
Inhibitors (-): (3S,5R)-3-(4-amino-3-fluoro-5-[[(2R)-1,1,1-trifluoro-3-hydroxypropan-2-yl]oxy]benzyl)-5-[(3-tert-butylbenzyl)amino]-4-hydroxytetrahydro-2H-thiopyranium-1-olate (highly potent, selective inhibitors with improved cellular activity. Sufficient central nervous system exposure can be achieved with a single oral dose of 60 micromol/kg to effect significant reduction in brain amyloid beta in APP51/16 transgenic mice)
IC50: 0.00001 mM for (3S,5R)-3-(4-amino-3-fluoro-5-[[(2R)-1,1,1-trifluoro-3-hydroxypropan-2-yl]oxy]benzyl)-5-[(3-tert-butylbenzyl)amino]-4-hydroxytetrahydro-2H-thiopyranium-1-olate (pH not specified in the publication, temperature not specified in the publication)

Cai, J.; Qi, X.; Kociok, N.; Skosyrski, S.; Emilio, A.; Ruan, Q.; Han, S.; Liu, L.; Chen, Z.; Bowes Rickman, C.; Golde, T.; Grant, M.B.; Saftig, P.; Serneels, L.; de Strooper, B.; Joussen, A.M.; Boulton, M.E. beta-Secretase (BACE1) inhibition causes retinal pathology by vascular dysregulation and accumulation of age pigment (2012), EMBO Mol. Med., 4, 980-991.
Organisms: Mus musculus
Protein: Bace1 (P56818)
Function: physiological function (BACE1-/- mice develop significant retinal pathology including retinal thinning, apoptosis, reduced retinal vascular density and an increase in the age pigment, lipofuscin. BACE1 expression is highest in the neural retina. Pigment epithelial-derived factor, a regulator of gamma-secretase, inhibits vascular endothelial growth factor-induced in vitro and in vivo angiogenesis and this is abolished by BACE1 inhibition. Intravitreal administration of BACE1 inhibitor or BACE1 small interfering RNA increases choroidal neovascularization in mice. BACE1 induces ectodomain shedding of vascular endothelial growth factor receptor VEGFR1 which is a prerequisite for gamma-secretase release of a 100 kDa intracellular domain. The increase in lipofuscin following BACE1 inhibition and RNAI knockdown is associated with lysosomal perturbations)
Source tissue: neural retina (highest expression)

Zou, Y.; Xu, L.; Chen, W.; Zhu, Y.; Chen, T.; Fu, Y.; Li, L.; Ma, L.; Xiong, B.; Wang, X.; Li, J.; He, J.; Zhang, H.; Xu, Y.; Li, J.; Shen, J. Discovery of pyrazole as C-terminus of selective BACE1 inhibitors (2013), Eur. J. Med. Chem., 68, 270-283.
Organisms: Homo sapiens
Protein: BACE1 (P56817)
Inhibitors (-): N1-((2S,3S)-4-(4-(diethylcarbamoyl)-1H-pyrazol-1-yl)-3-hydroxy-1-phenylbutan-2-yl)-N3-((R)-1-(4-fluorophenyl)ethyl)-5-(N-methylmethylsulfonamido)isophthalamide (compound exhibits good inhibition effects on amyloid beta production in the cell-based assay); N1-((R)-1-(4-fluorophenyl)ethyl)-N3-((2S,3S)-3-hydroxy-4-(4-((R)-1-hydroxy ethyl)-1H-1,2,3-triazol-1-yl)-1-phenylbutan-2-yl)-5-(N-methylmethylsulfonamido)isophthalamide
IC50: 0.000036 mM for N1-((R)-1-(4-fluorophenyl)ethyl)-N3-((2S,3S)-3-hydroxy-4-(4-((R)-1-hydroxy ethyl)-1H-1,2,3-triazol-1-yl)-1-phenylbutan-2-yl)-5-(N-methylmethylsulfonamido)isophthalamide (pH not specified in the publication, temperature not specified in the publication); 0.00023 mM for N1-((2S,3S)-4-(4-(diethylcarbamoyl)-1H-pyrazol-1-yl)-3-hydroxy-1-phenylbutan-2-yl)-N3-((R)-1-(4-fluorophenyl)ethyl)-5-(N-methylmethylsulfonamido)isophthalamide (pH not specified in the publication, temperature not specified in the publication)
Crystal structure: in complex with inhibitor N1-((R)-1-(4-fluorophenyl)ethyl)-N3-((2S,3S)-3-hydroxy-4-(4-((R)-1-hydroxy ethyl)-1H-1,2,3-triazol-1-yl)-1-phenylbutan-2-yl)-5-(N-methylmethylsulfonamido) isophthalamide. Residues Pro70 and Thr72 located in the flap region are critical components for binding with inhibitors. The phenyl group of the compound occupies the S1 region of BACE1, the hydroxyl of central core can form effective hydrogen bonds with active site aspartic acid residue Asp228

Stuetzer, I.; Selevsek, N.; Esterhazy, D.; Schmidt, A.; Aebersold, R.; Stoffel, M. Systematic proteomic analysis identifies beta-site amyloid precursor protein cleaving enzyme 2 and 1 (BACE2 and BACE1) substrates in pancreatic beta-cells (2013), J. Biol. Chem., 288, 10536-10547.
Organisms: Mus musculus
Protein: Bace1 (P56818)
Substrates and products: screen for substrate proteins in pancreatic beta cells by proteomic approach reveals non-redundant roles of BACE1 and BACE2 in ectodomain shedding, with BACE1 regulating a broader and BACE2 a more distinct set of beta-cell-enriched substrates including two proteins of the seizure 6 protein family, SEZ6L and SEZ6L2
Source tissue: MIN-6 cell

Ghosh, A.K.; Venkateswara Rao, K.; Yadav, N.D.; Anderson, D.D.; Gavande, N.; Huang, X.; Terzyan, S.; Tang, J. Structure-based design of highly selective beta-secretase inhibitors: synthesis, biological evaluation, and protein-ligand X-ray crystal structure (2012), J. Med. Chem., 55, 9195-9207.
Organisms: Homo sapiens
Protein: BACE1 (P56817)
Inhibitors (-): N-[(2S)-1-[[(2S,3S)-1-(butan-2-ylamino)-3-hydroxy-1-oxohexan-2-yl]amino]-3-phenylpropan-2-yl]-7-ethyl-1-methyl-3,4-dihydro-1H-[1,2,5]thiadiazepino[3,4,5-hi]indole-9-carboxamide 2,2-dioxide (compound designed specifically to interact with S1' active site residues to provide selectivity over memapsin 1 and cathepsin D. Inhibitor exhibits exceedingly potent inhibitory activity and high selectivity over BACE 2 and cathepsin D); N-[(2S)-1-[[(3S)-1-(butan-2-ylamino)-3-hydroxy-1-oxobutan-2-yl]amino]-3-phenylpropan-2-yl]-5-[methyl(methylsulfonyl)amino]-N'-[(1R)-1-phenylethyl]benzene-1,3-dicarboxamide (compound designed specifically to interact with S1' active site residues to provide selectivity over memapsin 1 and cathepsin D. Inhibitor exhibits exceedingly potent inhibitory activity and high selectivity over BACE 2 and cathepsin D)
Ki: 0.0000004 mM for N-[(2S)-1-[[(2S,3S)-1-(butan-2-ylamino)-3-hydroxy-1-oxohexan-2-yl]amino]-3-phenylpropan-2-yl]-7-ethyl-1-methyl-3,4-dihydro-1H-[1,2,5]thiadiazepino[3,4,5-hi]indole-9-carboxamide 2,2-dioxide (inhibitor exhibits a cellular IC50 value of 15 nM. pH not specified in the publication, temperature not specified in the publication); 0.000025 mM for N-[(2S)-1-[[(3S)-1-(butan-2-ylamino)-3-hydroxy-1-oxobutan-2-yl]amino]-3-phenylpropan-2-yl]-5-[methyl(methylsulfonyl)amino]-N'-[(1R)-1-phenylethyl]benzene-1,3-dicarboxamide (pH not specified in the publication, temperature not specified in the publication)
Crystal structure: in complex with inhibitor N-[(2S)-1-[[(3S)-1-(butan-2-ylamino)-3-hydroxy-1-oxobutan-2-yl]amino]-3-phenylpropan-2-yl]-5-[methyl(methylsulfonyl)amino]-N'-[(1R)-1-phenylethyl]benzene-1,3-dicarboxamide, to 2.2 A resolution. The amine functionality of the reduced amide isostere forms two tight hydrogen bonds with active site aspartic acid Asp228. The other active site Asp32 is not directly interacting with the reduced amide isostere. Asp32 is extensively hydrogen bonded the amide nitrogen of Gly34, the hydroxyl group of Ser35, and the amide nitrogen of Gly230. These interactions appear to lock Asp32 in a rigid conformation

Mandal, M.; Zhu, Z.; Cumming, J.N.; Liu, X.; Strickland, C.; Mazzola, R.D.; Caldwell, J.P.; Leach, P.; Grzelak, M.; Hyde, L.; Zhang, Q.; Terracina, G.; Zhang, L.; Chen, X.; Kuvelkar, R.; Kennedy, M.E.; Favreau, L.; Cox, K.; Orth, P.; Buevich, A.; Voigt, J.; Wang, H.; Kazakevich, I.; McKittrick, B.A.; Greenleew, W.; Parker, E.M.; Stamford, A.W. Design and validation of bicyclic iminopyrimidinones as beta amyloid cleaving enzyme-1 (BACE1) inhibitors: conformational constraint to favor a bioactive conformation (2012), J. Med. Chem., 55, 9331-9345.
Organisms: Homo sapiens
Protein: BACE1 (P56817)
Inhibitors (-): 3-(5-((7aR)-6-(5-fluoropyrimidin-2-yl)-2-imino-3-methyl-4-oxooctahydro-1H-pyrrolo[3,4-d]pyrimidin-7a-yl)thiophen-3-yl)benzonitrile (orally active, brain penetrant inhibitor that reduces amyloid beta40 in the plasma, cerebrospinal fluid, and cortex of rats in a dose-dependent manner)
IC50: 0.000004 mM for 3-(5-((7aR)-6-(5-fluoropyrimidin-2-yl)-2-imino-3-methyl-4-oxooctahydro-1H-pyrrolo[3,4-d]pyrimidin-7a-yl)thiophen-3-yl)benzonitrile (pH not specified in the publication, temperature not specified in the publication)

Thomas, A.A.; Hunt, K.W.; Newhouse, B.; Watts, R.J.; Liu, X.; Vigers, G.; Smith, D.; Rhodes, S.P.; Brown, K.D.; Otten, J.N.; Burkard, M.; Cox, A.A.; Geck Do, M.K.; Dutcher, D.; Rana, S.; DeLisle, R.K.; Regal, K.; Wright, A.D.; Groneberg, R.; Liao, J.; Scearce-Levie, K.; Siu, M.; Purkey, H.E.; Lyssikatos, J.P. 8-Tetrahydropyran-2-yl chromans: highly selective beta-site amyloid precursor protein cleaving enzyme 1 (BACE1) inhibitors (2014), J. Med. Chem., 57, 10112-10129.
Organisms: Homo sapiens
Protein: BACE1 (P56817)
Inhibitors (-): (4aS,4'S,10aR)-8-(2-fluoropyridin-3-yl)-4a-methyl-3,4,4a,10a-tetrahydro-2H,5'H-spiro[pyrano[3,2-b]chromene-10,4'-thiazol]-2'-amine (compound demonstrates a 69% reduction in rat cerebrospinal fluid amyloid beta1?40 at 60 mg/kg)
IC50: 0.000045 mM for (4aS,4'S,10aR)-8-(2-fluoropyridin-3-yl)-4a-methyl-3,4,4a,10a-tetrahydro-2H,5'H-spiro[pyrano[3,2-b]chromene-10,4'-thiazol]-2'-amine (pH 4.4, 22°C)
Cloning: expression in CHO cells

Dineen, T.A.; Chen, K.; Cheng, A.C.; Derakhchan, K.; Epstein, O.; Esmay, J.; Hickman, D.; Kreiman, C.E.; Marx, I.E.; Wahl, R.C.; Wen, P.H.; Weiss, M.M.; Whittington, D.A.; Wood, S.; Fremeau, R.T.; White, R.D.; Patel, V.F. Inhibitors of ?-site amyloid precursor protein cleaving enzyme (BACE1): identification of (S)-7-(2-fluoropyridin-3-yl)-3-((3-methyloxetan-3-yl)ethynyl)-5H-spiro[chromeno[2,3-b]pyridine-5,4-oxazol]-2-amine (AMG-8718) (2014), J. Med. Chem., 57, 9811-9831.
Organisms: Homo sapiens
Protein: BACE1 (P56817)
Inhibitors (-): (S)-3-(6,6-dimethyl-3,6-dihydro-2H-pyran-4-yl)-7-(2-fluoropyridin-3-yl)-5'H-spiro[chromeno[2,3-b]pyridine-5,4'-oxazol]-2'-amine (inhibitor shows good BACE1 functional potency, permeability, intrinsic stability, and P-glycoprotein efflux ratios); (S)-7-(2-fluoropyridin-3-yl)-3-((3-methyloxetan-3-yl)ethynyl)-5H-spiro[chromeno[2,3-b]pyridine-5,4-oxazol]-2-amine (i.e. AMG-8718.compound exhibits a balanced profile of BACE1 potency, hERG binding affinity, and P-glycoprotein recognition. Compound produces robust and sustained reductions of cerebrospinal fluid and brain amyloid beta levels in a rat pharmacodynamic model)
IC50: 0.0000007 mM for (S)-7-(2-fluoropyridin-3-yl)-3-((3-methyloxetan-3-yl)ethynyl)-5H-spiro[chromeno[2,3-b]pyridine-5,4-oxazol]-2-amine (pH not specified in the publication, temperature not specified in the publication); 0.0000009 mM for (S)-3-(6,6-dimethyl-3,6-dihydro-2H-pyran-4-yl)-7-(2-fluoropyridin-3-yl)-5'H-spiro[chromeno[2,3-b]pyridine-5,4'-oxazol]-2'-amine (pH not specified in the publication, temperature not specified in the publication)
Source tissue: HEK-293 cell
Crystal structure: in complex with inhibitor (S)-7-(2-fluoropyridin-3-yl)-3-((3-methyloxetan-3-yl)ethynyl)-5H-spiro[chromeno[2,3-b]pyridine-5,4-oxazol]-2-amine. The aminooxazoline unit engages in hydrogen-bonding interactions with the catalytic aspartic acid residues of the enzyme, and the nitrogen atom of the 2-pyridyl-3-fluoro group interacts with Ser229 via a bridging water molecule in the S3 pocket